Organism: Homo sapiens
Source: miRTarBase
Content: experimentally tested microRNA to target interactions; genes are those of the organism named

Repressed targets with strong evidence (1):
- GOLPH3L (golgi phosphoprotein 3 like): Luciferase reporter assay, Western blotting, Immunoprecipitaion (IP), qRT-PCR; PMID 33509226

Weak evidence from HITS-CLIP, PMID 19536157 (1):
- C1orf52 (chromosome 1 open reading frame 52)

Weak evidence from HITS-CLIP, PMID 23313552 (5):
- ALDH1A3 (aldehyde dehydrogenase 1 family member A3)
- BACH1 (BTB domain and CNC homolog 1)
- COPB2 (coat protein complex I subunit beta 2)
- LDLR (low density lipoprotein receptor)
- ZBTB7A (zinc finger and BTB domain containing 7A)

Weak evidence from HITS-CLIP, PMID 23706177 (2):
- DIP2A (DIP2 acetate--CoA ligase A)
- RS1 (retinoschisin 1)

Weak evidence from HITS-CLIP, PMID 23824327 (17):
USF3, DUSP6, GPRIN3, CD99, PAPOLG, BRPF3, STX7, AFAP1, IRS1, POLA2, ZNF585A, PCK1, MSH6, RUVBL2, PURA, CASD1, PHKA1

Weak evidence from HITS-CLIP, PMID 24374217 (22):
SLC29A1 CAPZA2 VAT1L PITPNM2 PCSK1 STIM2 NCOA4 SLC38A12 HERC2 FOXA2 ROBO1 LRRC1 PKNOX2 LTAP1 CAND1 ERO1B TMOD1 IAPP PFKFB2 ZMIZ1 ARCN1 FBXL16

Weak evidence from HITS-CLIP, PMID 27418678 (2):
LANCL3 PGK1

Weak evidence from PAR-CLIP, HITS-CLIP, PMID 21572407 (1):
- GABRG1 (gamma-aminobutyric acid type A receptor subunit gamma1)

Weak evidence from PAR-CLIP, PMID 20371350 (12):
DLX2 HSPE1-MOB4 KANSL1L MDM2 MOB4 MRPL35 PANK3 PGGT1B RNF11 RPS16 SET WNK1

Weak evidence from PAR-CLIP, PMID 21572407 (17):
KCNK10 NCOA7 RBM12B RAB39B ATXN1L PCTP TGFBR2 CDKN1B GOLGA7 ZNF264 MBNL1 GSK3B ZNF136 IRF2BP2 AASDHPPT DSG2 NR2F2

Weak evidence from PAR-CLIP, PMID 22012620 (8):
BTG1, DCAF12L2, HOXA9, PPIL3, RORA, TP53INP1, USP1, ZNF256

Weak evidence from PAR-CLIP, PMID 22100165 (1):
- HAT1 (histone acetyltransferase 1)

Weak evidence from PAR-CLIP, PMID 23446348 (17):
ARID1B, BRMS1L, CERT1, CREB1, E2F8, GRIK3, IKBKE-AS1, KLHL15, LCOR, MYADM, NRBF2, PCMTD1, PMAIP1, SENP1, TBK1, TSPAN2, ZNF608

Weak evidence from PAR-CLIP, PMID 23592263 (11):
- ARAP2 (ArfGAP with RhoGAP domain, ankyrin repeat and PH domain 2)
- EML4 (EMAP like 4)
- KIF13A (kinesin family member 13A)
- MAP2K4 (mitogen-activated protein kinase kinase 4)
- MAX (MYC associated transcriptional regulator X)
- MTFR1 (mitochondrial fission regulator 1)
- SESN3 (sestrin 3)
- SF3B3 (splicing factor 3b subunit 3)
- SHOC2 (SHOC2 leucine rich repeat scaffold protein)
- SRI (sorcin)
- ZFX (zinc finger protein X-linked)

Weak evidence from PAR-CLIP, PMID 26701625 (2):
FOXJ2, HNRNPU

Weak evidence from PAR-CLIP, PMID 27292025 (2):
- MTURN (maturin, neural progenitor differentiation regulator homolog)
- SMAD2 (SMAD family member 2)

microRNA: hsa-miR-1185-2-3p
